Grb7: innate immunity interactions
Curated in InnateDB. Organism: Mus musculus.

Complex of 3 interactors (physical association). coimmunoprecipitation, epithelial cell, teratocarcinoma cell line, PMID 18273060
Grb7 interacts with Elavl1 (physical association). pull down, PMID 18273060; anti bait coimmunoprecipitation, PMID 18273060; anti tag coimmunoprecipitation, PMID 18273060; coimmunoprecipitation, epithelial cell, teratocarcinoma cell line, PMID 18273060
Tia1 interacts with Grb7 (physical association). coimmunoprecipitation, epithelial cell, teratocarcinoma cell line, PMID 18273060; anti bait coimmunoprecipitation, PMID 18273060; anti tag coimmunoprecipitation, PMID 18273060